22alpha-Hydroxy-campesterol (cpd14531) in ModelSEED biochemistry

formula C28H48O2, charge 0, mass 416.0; SMILES CC(C)[C@H](C)C[C@H](O)[C@@H](C)[C@H]1CC[C@H]2[C@@H]3CC=C4C[C@@H](O)CC[C@]4(C)[C@H]3CC[C@]12C; InChIKey LSZJAIFORSLKOY-PACUACIMSA-N

Synonyms: (22S)-22-hydroxycampesterol; (22S)-22-Hydroxy-campesterol; (22S)-22-hydroxy-campesterol; (22S,24R)-24-methylcholest-5-en-22-ol; (22S,24R)-3beta,22-dihydroxyergost-5-ene; (22alpha)-hydroxy-campesterol; (22alpha)-hydroxycampesterol; (3beta,22S,24R)-ergost-5-ene-3,22-diol

KEGG C15795; MetaCyc CPD-3943; ChEBI 72331

Formed in:
- NADPH + O2 + H+ + Campesterol => H2O + NADP + 22alpha-Hydroxy-campesterol (rxn07278, EC 1.14.13.-)
- NADPH + O2 + Campesterol => NADP + 22alpha-Hydroxy-campesterol (rxn30823)
- 22alpha-Hydroxy-campesterol [inside] <=> 22alpha-Hydroxy-campesterol [outside] (rxn32755)
- O2 + Campesterol + Reduced flavin <=> H2O + H+ + Flavin + 22alpha-Hydroxy-campesterol (rxn42382)
- O2 + Campesterol + reduced [NADPH--hemoprotein reductase] <=> H2O + H+ + 22alpha-Hydroxy-campesterol + oxidized [NADPH--hemoprotein reductase] (rxn56796)
Consumed in:
- 22alpha-Hydroxy-campesterol => 2 H+ + 22alpha-Hydroxy-campest-4-en-3-one (rxn07279)
- NADPH + O2 + H+ + 22alpha-Hydroxy-campesterol => H2O + NADP + (22R,23R)-22,23-Dihydroxycampesterol (rxn15700, EC 1.14.13.-, 1.14.13.112)
- H2O + 22alpha-Hydroxy-campesterol <=> 2 H+ + (22R,23R)-22,23-Dihydroxycampesterol (rxn33544, EC 1.14.-.-)
- O2 + 22alpha-Hydroxy-campesterol + Reduced flavin <=> H2O + H+ + Flavin + (22R,23R)-22,23-Dihydroxycampesterol (rxn41596)
- 22alpha-Hydroxy-campesterol + Acceptor <=> 22alpha-Hydroxy-campest-4-en-3-one + Donor-H2 (rxn47604, EC 1.1.99.M1)
- O2 + 22alpha-Hydroxy-campesterol + reduced [NADPH--hemoprotein reductase] <=> H2O + H+ + (22R,23R)-22,23-Dihydroxycampesterol + oxidized [NADPH--hemoprotein reductase] (rxn56794)
- O2 + 22alpha-Hydroxy-campesterol + reduced [NADPH--hemoprotein reductase] <=> 2 H2O + H+ + 22alpha-Hydroxy-campest-4-en-3-one + oxidized [NADPH--hemoprotein reductase] (rxn56826)
- O2 + 22alpha-Hydroxy-campesterol + Reduced flavin <=> 2 H2O + H+ + Flavin + 22alpha-Hydroxy-campest-4-en-3-one (rxn59719)